Organism: Homo sapiens

Steps in order:

(1) E1 mediated ubiquitin activation
Ubiquitin is activated in an ATP-dependent manner, catalyzed by E1 ubiquitin-activating enzymes. In the first step of ubiquitin activation, the E1 enzyme binds ATP, Mg+2 and ubiquitin, and catalyses ubiquitin C-terminal acyl-adenylation (Ubiquitin-AMP). In the second step, the catalytic cystine in the E1 attacks the ubiquitin-adenylate (Ub-AMP) to form the activated ubiquitin-E1 thioester-bonded complex and an AMP leaving group. The intermediate reaction involving the formation of the ubiquitin-AMP complex is not represented here.
Inputs: Mg2+ + Activating enzymes E1 + ATP + ubiquitin
Outputs: AMP + E1 bound ubiquitin + Mg2+ + PPi
Location: cytosol
Catalyst: Activating enzymes E1, ubiquitin-protein transferase activity (EC 6.3.2.19)
Where:
  Activating enzymes E1 = any of UBA1, UBA6, UBA7, UBA3, UBA5, ATG7
  ubiquitin = any of RPS27A(1-76), UBA52(1-76), UBB(1-76), UBB(77-152), UBB(153-228), UBC(1-76), UBC(77-152), UBC(153-228), UBC(229-304), UBC(305-380), UBC(381-456), UBC(457-532), UBC(533-608), UBC(609-684)
  E1 bound ubiquitin = complex of Activating enzymes E1, ubiquitin
PMID: 16595681, 18662542, 19352404
Followed by: step 2

(2) Transfer of ubiquitin from E1 to E2
Activated ubiquitin is transferred from E1 to the active site cystine of ubiquitin conjugating enzymes (E2s) via a trans-esterification reaction. E2s catalyze covalent attachment of ubiquitin to target proteins. They all share an active-site ubiquitin-binding cysteine residue and are distinguished by the presence of a ubiquitin-conjugating catalytic (UBC) fold required for binding of distinct ubiquitin ligases or E3s. Once conjugated to ubiquitin, the E2 molecule binds one of several E3s (Glickman et al. 2002).
Inputs: E2 Ubiquitin-conjugating enzyme + E1 bound ubiquitin
Outputs: Activating enzymes E1 + Ub:E2s
Location: cytosol
Catalyst: E2 Ubiquitin-conjugating enzyme, ubiquitin binding
Where:
  E2 Ubiquitin-conjugating enzyme = any of UBE2A, UBE2B, UBE2C, UBE2D1, UBE2D2, UBE2D3, UBE2D4, UBE2E1, UBE2E2, UBE2E3, UBE2F, UBE2G1, UBE2G2, UBE2H, UBE2J1, UBE2J2, UBE2K, UBE2L3, UBE2L6, UBE2M, UBE2N(1-152), UBE2O, UBA7, UBE2Q1, UBE2Q2, CDC34, UBE2R2, UBE2S, UBE2U, UBE2V1, UBE2V2, UBE2W, UBE2Z
  Ub:E2s = complex of E2 Ubiquitin-conjugating enzyme, ubiquitin
PMID: 19940261, 19452197, 11917093, 19851334
Followed by: step 3

(3) Interaction of E3 with substrate and E2-Ub complex
Ubiquitin E3 ligases confer specificity to ubiquitination by recognizing target substrates and mediating transfer of ubiquitin from an E2 ubiquitin-conjugating enzyme to substrate (Raymond et al. 2009). E3 ligases includes a large, diverse set of proteins characterized by several defining motifs which include a HECT (homologous to E6-associated C-terminus), RING (Really Interesting New Gene) and U-box domains. The E3 ligases can be multisubunit complexes rather than a single polypeptide. Presently three different kinds of E3 complexes have been described called SCF, APC, and VHL. E3 ligases binds to both substrate and an E2 thioesterified with ubiquitin (E2-Ub).
Inputs: E3 ligases in proteasomal degradation + Ub:E2s + antigenic substrate
Outputs: Ag-substrate:E3:E2:Ub
Location: cytosol
Where:
  E3 ligases in proteasomal degradation = any of Cul1, RNF144B, RNF19B, MIB2, NEDD4L, SIAH1, SPSB1, TRIP12, DTX3L, HERC5, RBCK1, SIAH2, TRIM21, TRIM69, UBR2, HUWE1, SMURF2, TRIM36, WSB1, SCF E3 ubiquitin ligase, RNF213, HECTD2, LONRF1, RBBP6, RNF19A, ZNRF1, HERC6, RNF217, RNF114, ZNRF2, FBXL4, RLIM, RNF115, UNKL, MYLIP, CBLB, STUB1, DZIP3, HECTD3, HERC2, ITCH, LRSAM1, MGRN1, NEDD4, RNF182, RNF220, RNF25, RNF6, SMURF1, TRIM11, TRIM32, TRIM37, TRIM63, TRIM9, UBR1, GAN, WWP1, RCHY1, SPSB2, SPSB4, UBOX5, UBE4A, UBE3A, UBE3B, UBE3C, RBX1-CUL2-EloB,C-VHL, RBX1:CUL3:BTB, RBX1:CUL5:EloB/C:LRRC41, RNF7 (RBX2):CUL5:EloB/C:ASB, RBX1-CUL5-EloB/C-SOCS, RBX1:CUL7:SKP1:FBXW8:GLMN, APC/C E3 ligase complex, UBR4, LRRC41, RNF41, PJA2, RNF123, PJA1, PRKN, RNF34, FBXO17, FBXO27, FBXO44, RNF4, ARIH2, RNF138, MKRN1, LRR1, RNF111, DCAF1, DET1, HECTD1, LTN1, RNF14, SH3RF1, TRAF7, TRIM39, TRIM41, TRIM50, TRIM71, UFL1, AREL1, BTBD1, HACE1, HECW2, HERC1, HERC3, HERC4, KLHL11, LNX1, MEX3C, RNF126, RNF130, TRAIP, TRIM4, UBAC1, UBE3D, ZNF645 (CBLL2)
  SCF E3 ubiquitin ligase = complex of F-box protein, RBX1, Skp1, Cul1
  F-box protein = any of BTRC, CCNF, SKP2, FBXL3, FBXL4, FBXL5, FBXL7, FBXL8, FBXL12, FBXL13, FBXL14, FBXL15, FBXL16, FBXL18, FBXL19, FBXL20, FBXL21 (FBXL21P), FBXL22, FBXO2, FBXO4, FBXO6, FBXO7, FBXO9, FBXO10, FBXO11, FBXO15, FBXO17, FBXO21, FBXO22, FBXO27, FBXO30, FBXO31, FBXO32, FBXO40, FBXO41, FBXO44, FBXW2, FBXW4, FBXW5, FBXW7, FBXW8, FBXW9, FBXW10, FBXW11, FBXW12, LMO7
  RBX1-CUL2-EloB,C-VHL = complex of RBX1, CUL2, VBC complex
  VBC complex = complex of VHL, ELOC, ELOB
  RBX1:CUL3:BTB = complex of BTB proteins, RBX1, CUL3
  BTB proteins = any of KEAP1, KLHL13, KLHL20, KLHL21, KLHL9, ZBTB16, KLHL11, BTBD1, BTBD6, KBTBD13, KBTBD7, KBTBD8, KCTD7, KLHL2, KLHL22, KLHL25, KLHL3, KLHL41, KLHL42, KLHL5, GAN, KBTBD6, KCTD6
  RBX1:CUL5:EloB/C:LRRC41 = complex of LRRC41, Cul5-SCF complex
  Cul5-SCF complex = complex of RBX1, CUL5, ELOC, ELOB
  RNF7 (RBX2):CUL5:EloB/C:ASB = complex of RNF7, CUL5, ASB family, ELOC, ELOB
  ASB family = any of ASB1, ASB10, ASB11, ASB12, ASB13, ASB14, ASB15, ASB16, ASB17, ASB18, ASB2, ASB3, ASB4, ASB5, ASB6, ASB7, ASB8, ASB9
  RBX1-CUL5-EloB/C-SOCS = complex of Cul5-SCF complex, SOCS-1 and SOCS-3
  SOCS-1 and SOCS-3 = any of SOCS1, SOCS3
  RBX1:CUL7:SKP1:FBXW8:GLMN = complex of FBXW8, RBX1, Skp1, GLMN, CUL7
  APC/C E3 ligase complex = complex of ANAPC13, ANAPC4, ANAPC10, CDC16, Cdc20/Cdh1, ANAPC2, ANAPC1, ANAPC7, CDC27, CDC23, Cdc26, ANAPC11, ANAPC5
  Cdc20/Cdh1 = any of CDC20, FZR1
  Ag-substrate:E3:E2:Ub = complex of E3 ligases in proteasomal degradation, Ub:E2s, antigenic substrate
PMID: 16954532, 19028597, 19489725, 12646216
Followed by: step 4

(4) Transfer of Ub from E2 to substrate and release of E2
Interaction of E3 with both substrate and E2-Ub, brings them into proximity so that ubiquitin is transferred from E2 to the substrate. In most cases the transfer of ubiquitin is direct from E2 to substrate, but in a small subset of E3s, it occurs via a covalent E3-Ub thioester intermediate (Raymond et al. 2009).
Inputs: Ag-substrate:E3:E2:Ub + ATP
Outputs: AMP + E2 Ubiquitin-conjugating enzyme + E3:Ub:substrate + PPi
Location: cytosol
Catalyst: E3 ligases in proteasomal degradation, ubiquitin-protein transferase activity (EC 6.3.2.19)
Where:
  E3:Ub:substrate = complex of E3 ligases in proteasomal degradation, Ub:substrate
  Ub:substrate = complex of antigenic substrate, ubiquitin
PMID: 16954532, 19489725, 12646216
Followed by: step 5

(5) Polyubiquitination of substrate
Monoubiquitinated substrate acquires additional ubiquitin modifications in the form of multiple single attachments or a ubiquitin chain. Polyubiquitin chains added through K48 residue of ubiquitin typically targets the substrate for degradation (Raymond et al. 2009).
Inputs: E3:Ub:substrate + 2 Ub:E2s + ATP
Outputs: AMP + 2 E2 Ubiquitin-conjugating enzyme + E3:K48-polyubiquitinated substrate + PPi
Location: cytosol
Catalyst: E3:Ub:substrate, ubiquitin-protein transferase activity (active unit: E3 ligases in proteasomal degradation) (EC 6.3.2.19)
Where:
  E3:K48-polyubiquitinated substrate = complex of K48polyUb-antigenic substrate, E3 ligases in proteasomal degradation
PMID: 19874575, 16954532, 19489725, 12646216
Followed by: step 6

(6) Release of E3 from polyubiquitinated substrate
K48 polyubiquitinated substrate dissociates from E3 to become a substrate for a multicatalytic complex called the 26S proteasome.
Inputs: E3:K48-polyubiquitinated substrate
Outputs: K48polyUb-antigenic substrate + E3 ligases in proteasomal degradation
Location: cytosol
PMID: 16954532, 19489725, 12646216
Followed by: step 7

(7) Proteasomal cleavage of substrate
The 26S proteasome complex consists of the 20S catalytic core particle which harbours the proteolytically active sites and the regulatory 19S particle which is responsible for substrate interaction. The 26S proteasomal cleavage generates a vast number (perhaps hundreds) of different peptides, depending on the length and sequence of the substrate protein. Only a small fraction of these peptides (nearly 10%) form the exact length to be presented by class I MHC; most (approximately 70%) are too short to bind. The remaining proteasome products (10-20%) are N-terminally extended precursors that require additional cleavage by cytosolic aminopeptidases for presentation by MHC class I molecules.
Inputs: K48polyUb-antigenic substrate
Outputs: L-amino acid + oligopeptide fragment (8-16aa) + oligopeptide + ubiquitin
Location: cytosol
Catalyst: 26S proteasome, endopeptidase activity
Where:
  L-amino acid = L-alpha-amino acid zwitterion
  oligopeptide fragment (8-16aa) = oligopeptide
  26S proteasome = complex of 20S CP, 19S regulatory particle
  20S CP = complex of 2 20S CP inner ring, 2 20S CP outer ring
  20S CP inner ring = complex of PSMB3, PSMB7, PSMB5, PSMB6, PSMB4, PSMB2, PSMB1
  20S CP outer ring = complex of PSMA6, PSMA3, PSMA7, PSMA1, PSMA5, PSMA2, PSMA4
  19S regulatory particle = complex of 19S RP lid, 19S RP base
  19S RP lid = complex of PSMD8, LP2
  LP2 = complex of 19S RP Lid Module 1, 19S RP LP3
  19S RP Lid Module 1 = complex of PSMD11, RPN8:RPN5:RPN9:RPN11
  RPN8:RPN5:RPN9:RPN11 = complex of PSMD14, PSMD7, PSMD12, PSMD13
  19S RP LP3 = complex of PSMD6, PSMD3, SEM1
  19S RP base = complex of ADRM1, PSMD1, RPT5:RPT4, PSMC2:PSMC1:PSMD2, RPT3:RPT6
  RPT5:RPT4 = complex of PSMC6, PSMC3
  PSMC2:PSMC1:PSMD2 = complex of RPT1:RPT2, PSMD2
  RPT1:RPT2 = complex of PSMC1, PSMC2
  RPT3:RPT6 = complex of PSMC5, PSMC4
PMID: 15224092, 15224091, 9380723, 15571818, 14734113, 11350924
Followed by: step 9, step 8
Leads on, in another pathway, to: Transport of Antigen peptide in to ER

(8) Trimming of N-ter extended precursor fragments by cytosolic aminopeptidases
Some peptides generated by the 26S proteasome are too long to bind to MHC class I molecules. These N-terminal extended precursor peptides may be trimmed by cytosolic aminopeptidases, such as Tripeptidyl peptidase II (TPP2), puromycin-sensitive aminopeptidase (PSA), bleomycin hydrolase (BH), and leucine aminopeptidase (LAP).
Inputs: oligopeptide
Outputs: L-amino acid + oligopeptide fragment (8-16aa)
Location: cytosol
Catalyst: IFN gamma stimulated aminopeptidases, aminopeptidase activity (EC 3.4.11.-)
Where:
  IFN gamma stimulated aminopeptidases = any of BLMH, LNPEP, NPEPPS, TPP2
PMID: 15224092, 15224091, 9668046, 11062501, 16849449
Follows, from another pathway: Proteasomal clevage of exogenous antigen (immunoproteasome catalyst); Proteasomal cleavage of intracellular substrate (immunoproteasome catalyst); Proteasomal cleavage of intracellular substrate (PA28-alpha-beta-20S proteasome catalyst)
Followed by: step 9
Leads on, in another pathway, to: Transport of Antigen peptide in to ER

(9) THOP1 cleaves oligopeptide fragment (8-16aa)
Thimet oligopeptidase (THOP1, EP24.15) is a zinc-dependent peptidase of the metallopeptidase M3 family (Pierotti et al. 1990). It was first described as a neuropeptide-degrading enzyme present in the soluble fraction of brain homogenates (Orlowski et al. 1983). However, its predominant location in the cytosol and nucleus suggests that extracellular degradation of neuropeptides and hormones is not its primary function (Fontenele-Neto et al. 2001). THOP1 can metabolize peptides within cells, thereby affecting antigen presentation and G protein-coupled receptor signal transduction. It was shown in vivo to participate in antigen presentation through MHC-I (Silva et al. 1999, Kim et al. 2003, Yorl et al. 2003) and in vitro to bind (Portaro et al. 1999) or degrade (Saric et al. 2001) some MHC-I associated peptides. THOP1 can degrade a broad range of intracellular peptides containing 5–17 amino acids (Oliveira et al. 2001, Berti et al. 2009). Substrate size is restricted because its catalytic center is located in a deep channel (Ray et al. 2004). THOP1 can both degrade existing peptides and generate new peptides, making it a versatile enzyme for regulating intracellular peptide function including antigen presentation (Berti et al. 2009, Russo et al. 2012).
Cytotoxic T lymphocytes (CTLs) recognize peptides presented by HLA class I molecules on the cell surface. The C terminus of these CTL epitopes is considered to be produced by the proteasome, but is complemented by THOP1 and other cytosolic endopeptidases such as Nardilysin (Kessler et al. 2011, Oliveira & van Hall 2015).
Inputs: oligopeptide fragment (8-16aa)
Outputs: oligopeptide fragment (3-7aa)
Location: cytosol
Catalyst: THOP1, metalloendopeptidase activity (EC 3.4.24.-)
Where:
  oligopeptide fragment (3-7aa) = oligopeptide
PMID: 21151101, 12877658, 22796113, 14998993, 10049756, 10049755, 11479311, 6349998, 19282285, 11559896, 12648459, 26097483, 2261476, 11284698

Members (296): ADRM1, ANAPC1, ANAPC10, ANAPC11, ANAPC13, ANAPC2, ANAPC4, ANAPC5, ANAPC7, AREL1, ARIH2, ASB1, ASB10, ASB11, ASB12, ASB13, ASB14, ASB15, ASB16, ASB17, ASB18, ASB2, ASB3, ASB4, ASB5, ASB6, ASB7, ASB8, ASB9, ATG7, BLMH, BTBD1, BTBD6, BTRC, CBLB, CBLL2, CCNF, CDC16, CDC20, CDC23, CDC26, CDC27, CDC34, CUL1, CUL2, CUL3, CUL5, CUL7, DCAF1, DET1, DTX3L, DZIP3, ELOB, ELOC, FBXL12, FBXL13, FBXL14, FBXL15, FBXL16, FBXL18, FBXL19, FBXL20, FBXL21P, FBXL22, FBXL3, FBXL4, FBXL5, FBXL7, FBXL8, FBXO10, FBXO11, FBXO15, FBXO17, FBXO2, FBXO21, FBXO22, FBXO27, FBXO30, FBXO31, FBXO32, FBXO4, FBXO40, FBXO41, FBXO44, FBXO6, FBXO7, FBXO9, FBXW10, FBXW11, FBXW12, FBXW2, FBXW4, FBXW5, FBXW7, FBXW8, FBXW9, FZR1, GAN, GLMN, HACE1, HECTD1, HECTD2, HECTD3, HECW2, HERC1, HERC2, HERC3, HERC4, HERC5, HERC6, HUWE1, ITCH, KBTBD13, KBTBD6, KBTBD7, KBTBD8, KCTD6, KCTD7, KEAP1, KLHL11, KLHL13, KLHL2, KLHL20, KLHL21, KLHL22, KLHL25, KLHL3, KLHL41, KLHL42, KLHL5, KLHL9, LMO7, LNPEP, LNX1, LONRF1, LRR1, LRRC41, LRSAM1, LTN1, MEX3C, MGRN1, MIB2, MKRN1, MYLIP, NEDD4, NEDD4L, NPEPPS, PJA1, PJA2, PRKN, PSMA1, PSMA2, PSMA3, PSMA4, PSMA5, PSMA6, PSMA7, PSMB1, PSMB2, PSMB3, PSMB4, PSMB5, PSMB6, PSMB7, PSMC1, PSMC2, PSMC3, PSMC4, PSMC5, PSMC6, PSMD1, PSMD11, PSMD12, PSMD13, PSMD14, PSMD2, PSMD3, PSMD6, PSMD7, PSMD8, RBBP6, RBCK1, RBX1, RCHY1, RLIM, RNF111, RNF114, RNF115, RNF123, RNF126, RNF130, RNF138, RNF14, RNF144B, RNF182, RNF19A, RNF19B, RNF213, RNF217, RNF220, RNF25, RNF34, RNF4, RNF41, RNF6, RNF7, RPS27A, SEM1, SH3RF1, SIAH1, SIAH2, SKP1, SKP2, SMURF1, SMURF2, SOCS1, SOCS3, SPSB1, SPSB2, SPSB4, STUB1, THOP1, TPP2, TRAF7, TRAIP, TRIM11, TRIM21, TRIM32, TRIM36, TRIM37, TRIM39, TRIM4, TRIM41, TRIM50, TRIM63, TRIM69, TRIM71, TRIM9, TRIP12, UBA1, UBA3, UBA5, UBA52, UBA6, UBA7, UBAC1, UBB, UBC, UBE2A, UBE2B, UBE2C, UBE2D1, UBE2D2, UBE2D3, UBE2D4, UBE2E1, UBE2E2, UBE2E3, UBE2F, UBE2G1, UBE2G2, UBE2H, UBE2J1, UBE2J2, UBE2K, UBE2L3, UBE2L6, UBE2M, UBE2N, UBE2O, UBE2Q1, UBE2Q2, UBE2R2, UBE2S, UBE2U, UBE2V1, UBE2V2, UBE2W, UBE2Z, UBE3A, UBE3B, UBE3C, UBE3D, UBE4A, UBOX5, UBR1, UBR2, UBR4, UFL1, UNKL, VHL, WSB1, WWP1, ZBTB16, ZNRF1, ZNRF2

Pathway: Antigen processing: Ubiquitination & Proteasome degradation
Reactome R-HSA-983168; GO: protein polyubiquitination (GO:0000209)

Part of: Class I MHC mediated antigen processing & presentation

Intracellular foreign or aberrant host proteins are cleaved into peptide fragments of a precise size, such that they can be loaded on to class I MHC molecules and presented externally to cytotoxic T cells. The ubiquitin-26S proteasome system plays a central role in the generation of these class I MHC antigens.
Ubiquitination is the mechanism of adding ubiquitin to lysine residues on substrate protein leading to the formation of a polyubiquitinated substrate. This process involves three classes of enzyme, an E1 ubiquitin-activating enzyme, an E2 ubiquitin-conjugating enzyme, and an E3 ubiquitin ligase. Polyubiquitination through lysine-48 (K48) generally targets the substrate protein for proteasomal destruction. The protease responsible for the degradation of K48-polyubiquitinated proteins is the 26S proteasome. This proteasome is a two subunit protein complex composed of the 20S (catalytic core particle) and 19S (regulatory particle) proteasome complexes. The proteasome eliminates most of the foreign and non-functional proteins from the cell by degrading them into short peptides; only a small fraction of the peptides generated are of the correct length to be presented by the MHC class I system. It has been calculated that between 994 and 3122 protein molecules have to be degraded for the formation of a single, stable MHC class I complex at the cell surface, with an average efficiency of 1 in 2000 (Kloetzel et al. 2004, Princiotta et al. 2003).
PMID: 17145306, 20351195, 12648452, 11917093, 19489725, 14734113